Representative scheme illustrating regulatory mechanisms of PTEN in RPCs
Therapeutic role of PTEN in tissue regeneration for management of neurological disorders: stem cell behaviors to an in-depth review. Yue Li, et al. Cell Death Dis. 2024 Apr;15(4). PMC11021430, F6

Left, PTEN promotes Notch signaling by inhibiting AKT activation, thereby preventing premature depletion of RPCs. Also, PTEN/ERK/TGFβ pathway triggers the differentiation of RPCs into amacrine cells. Right, PTEN is required for the proliferation of MGPCs by modulating Wnt/β-catenin and Hedgehog signaling pathways

Text mining of the figure suggests these Homo sapiens genes: FGF2, IGF1, IRS1, PTEN, SUFU, SMO, SAG, PTCH1, SHH, CTNNB1, TSC1, TSC2, MTOR, RHEB, HES1, HES5, SMAD2, PAX6, KLF4, EGR1
